Candidate Homo sapiens genes, from OCR of the figure and alias matching: WNT8B, WNT4, WNT8A, WNT1, WNT10B, WNT7B, LGR5, WNT6, WNT7A, WNT2, WNT2B, WNT9A, WNT11, WNT3, WNT5A, WNT3A, WNT16, WNT10A, WNT5B, WNT9B

Caption: Possible mechanism for epigenetic silencing of Lgr5 and induction of senescence in intestinal epithelial organoids derived from aged mice. The stem cell marker Lgr5 is substantially expressed in young intestinal epithelial organoids, but is epigenetically silenced by histone H3K27 trimethylation in organoids from aged intestinal epithelium. Since Lgr5 is an activator of the Wnt signaling pathway, epigenetic silencing of Lgr5 results in suppression of Wnt signaling, which may lead to decreased cell proliferation and activation of senescence-associated genes such as p21 due to suppression of DNA methylation
Paper: Epigenetic silencing of Lgr5 induces senescence of intestinal epithelial organoids during the process of aging. Ryoei Uchida, et al. NPJ Aging Mech Dis. 2018;4:12. PMC6279747, Fig. 5
Pathway figure: Possible mechanism for epigenetic silencing of Lgr5 and induction of senescence in intestinal epithelial organoids derived from aged mice
